6-Hydroxynicotinate (cpd00752) in ModelSEED biochemistry

formula C6H4NO3, charge -1, mass 138.0; SMILES O=C([O-])c1ccc(=O)[nH]c1; InChIKey BLHCMGRVFXRYRN-UHFFFAOYSA-M

Synonyms: 6-Hydroxynicotinic acid; 6-hydroxy-nicotinate; 6-hydroxynicotinate anion; 6-hydroxypyridine-3-carboxylate; Nicotinic acid, 1,6-dihydro-6-oxo-

KEGG C01020; MetaCyc 6-HYDROXY-NICOTINATE; ChEBI 57664; BiGG 6hnac

Formed in:
- H2O + NADP + Niacin <=> NADPH + H+ + 6-Hydroxynicotinate (rxn01261, EC 1.17.1.5)
- 0.5 O2 + Niacin => 6-Hydroxynicotinate (rxn12747)
- H2O + Niacin + 2 Ferricytochrome <=> 2 H+ + 2 Ferrocytochrome + 6-Hydroxynicotinate (rxn16315, EC 1.17.2.1)
- 1,4,5,6-Tetrahydro-6-oxonicotinate + Oxidized-ferredoxins <=> 2 H+ + 6-Hydroxynicotinate + Reduced-ferredoxins (rxn18992, EC 1.3.7.1)
- H2O + Niacin + Oxidized-cytochromes <=> 2 H+ + 6-Hydroxynicotinate + Reduced-cytochromes (rxn20273, EC 1.17.2.1)
- H2O + Niacin + Acceptor <=> 6-Hydroxynicotinate + Donor-H2 (rxn21664, EC 1.17.99.-)
- H2O + Niacin + 2 Oxidized-cytochromes <=> 2 H+ + 6-Hydroxynicotinate + 2 Reduced-cytochromes (rxn45880, EC 1.17.2.1)
- 1,4,5,6-Tetrahydro-6-oxonicotinate + 2 Oxidized-ferredoxins <=> 2 H+ + 6-Hydroxynicotinate + 2 Reduced-ferredoxins (rxn48060, EC 1.3.7.1)
- 1,4,5,6-Tetrahydro-6-oxonicotinate + oxidized 2[4Fe-4S]-[ferredoxin] <=> 2 H+ + 6-Hydroxynicotinate + reduced 2[4Fe-4S]-[ferredoxin] (rxn49125)
- H2O + Niacin + 2 Fe(III)-[cytochrome] <=> 2 H+ + 6-Hydroxynicotinate + 2 Fe(II)-[cytochrome] (rxn49792)
Consumed in:
- O2 + 2 H+ + 2 6-Hydroxynicotinate => 2 CO2 + 2 2,5-Dihydroxypyridine (rxn00037, EC 1.14.99.-)
- H2O + O2 + 6-Hydroxynicotinate => H2O2 + 2,6-Dihydroxynicotinate (rxn04998, EC 1.17.3.3)
- 2 H+ + 6-Hydroxynicotinate + Reducedferredoxin <=> 1,4,5,6-Tetrahydro-6-oxonicotinate + Oxidizedferredoxin (rxn06329, EC 1.3.7.1)
- NADH + O2 + 2 H+ + 6-Hydroxynicotinate => H2O + NAD + CO2 + 2,5-Dihydroxypyridine (rxn12746, EC 1.14.13.114)
- O2 + 6-Hydroxynicotinate + AH2 <=> H2O + CO2 + 2,5-Dihydroxypyridine + A (rxn14006, EC 1.14.99.-)